Causal activity model. Organism: Danio rerio.

Other statements:
- plin2 (located in lipid droplet) [direct assay: PMID 38028150]
- plin3 (located in cytoplasm) [direct assay: PMID 38028150]

Gene products: plin2, plin3

Model: plin2 and plin3 cellular loacalization